Reaction: L-alanine + glycine + ATP = L alanylglycine + ADP + phosphate
Not balanced or not checked.

The same reaction in each source database:
- BiGG: ADP C10H12N5O10P2 + H+ + Phosphate + L alanylglycine C5H10N2O3 = L-Alanine + ATP C10H12N5O13P3 + Glycine

Names: L amino acid ligase L alanylglycine

Source identifiers: BiGG LAAL2
MetaNetX MNXR195480
